MNXR200325: reaction in the MetaNetX namespace

Reaction: agropine + NH4(+) + H2O = H(+) + mannopine
Mass and charge balanced.
Compounds:
- agropine (MNXM1560040; metacycM:CPD-26409), C11H17NO7, charge 0, SMILES O=C1OC([C@@H](O)[C@H](O)[C@H](O)CO)CN2C(=O)CCC12
- NH4(+) (MNXM729302; chebi:28938), H4N, charge 1, SMILES [H][N+]([H])([H])[H]
- H2O (WATER; mnx:WATER), H2O, charge 0, SMILES [H]O[H]
- H(+) (MNXM1; mnx:PROTON), H, charge 1, SMILES [H+]
- mannopine (MNXM61121; chebi:80662), C11H22N2O8, charge 0, SMILES NC(=O)CC[C@H](NC[C@@H](O)[C@@H](O)[C@H](O)[C@H](O)CO)C(=O)O

The same reaction in each source database:
- MetaCyc RXN-23844: mannopine + H+ => agropine + ammonium + H2O
